Reaction: H2O + N-(3-Oxobutanoyl)-L-homoserine lactone <-> N-(3-Oxobutanoyl)-L-homoserine (SABIO-RK)
MetaNetX Reaction: MNXR132166

Bacillus sp.: quorum-quenching N-acyl-homoserine lactonase (EC 3.1.1.81), aiiA (Q9L8R8). Source: Specificity and enzyme kinetics of the quorum-quenching N-Acyl homoserine lactone lactonase (AHL-lactonase) (PMID 14734559).
  H2O + N-(3-Oxobutanoyl)-L-homoserine lactone => N-(3-Oxobutanoyl)-L-homoserine; rate law Michaelis-Menten; recombinant; pH 7.4, 22 °C; concentration(N-(3-Oxobutanoyl)-L-homoserine lactone) 0.0003 to 0.02 M, kcat/Km(N-(3-Oxobutanoyl)-L-homoserine lactone) 7030 M^-1 s^-1, concentration(unknown compound) 1e-06 M, Km(N-(3-Oxobutanoyl)-L-homoserine lactone) 0.00407 M, kcat 28.63 s^-1